Pathway: beta-zeacarotene biosynthesis
Organism: Oncidium hybrid cultivar (Orchid)

Class: Carotenoid biosynthesis

Member: Lycopene beta cyclase, chloroplastic, gene LCY-B, UniProt D9IL23, EC 5.5.1.19
  a carotenoid psi-end derivative = a carotenoid beta-end derivative [RHEA:55620]
  Location: Plastid, chloroplast
  Function: Catalyzes the double cyclization reaction which converts lycopene to beta-carotene and neurosporene to beta-zeacarotene.
